ModelSEED model template for microbial. Each reaction is followed by the functional roles that bring it into a model.

DDT <=> H+ + Cl- + DDE (rxn03116; conditional)
O2 + DDE <=> 1,1-Dichloro-2-(dihydroxy-4'-chlorophenyl)-2-(4'- chlorophenyl)ethylene (rxn03772; gapfilling)
O2 + 1,1-Dichloro-2-(dihydroxy-4'-chlorophenyl)-2-(4'- chlorophenyl)ethylene <=> H+ + 6-Oxo-2-hydroxy-7-(4'-chlorophenyl)-3,8,8-trichloroocta-2E,4E,7E- trienoate (rxn03569; gapfilling)
H2O + 6-Oxo-2-hydroxy-7-(4'-chlorophenyl)-3,8,8-trichloroocta-2E,4E,7E- trienoate <=> H+ + 2-(4'-Chlorophenyl)-3,3-dichloropropenoate + 2-Hydroxy-3-chloropenta-2,4-dienoate (rxn06905; conditional)
NAD + cis-2,3-Dihydrodiol DDT <=> NADH + H+ + 2,3-Dihydroxy DDT (rxn03567; conditional)
NADP + cis-2,3-Dihydrodiol DDT <=> NADPH + H+ + 2,3-Dihydroxy DDT (rxn03568; conditional)
O2 + 2,3-Dihydroxy DDT <=> H+ + 6-Oxo-2-hydroxy-7-(4'-chlorophenyl)-3,8,8,8-tetrachloroocta-2E,4E- dienoate (rxn03570; gapfilling)
CO2 + DDM <=> H+ + DDA (rxn03677; conditional)
DDD <=> H+ + Cl- + DDMU (rxn03685; conditional)
DDMS <=> H+ + Cl- + DDNU (rxn03686; conditional)
DDOH <=> H2O + DDNU (rxn03775; gapfilling)
H2O + DDMS <=> H+ + Cl- + DDOH (rxn03774; gapfilling)

Name of this pathway: DDT degradation